ACAD10: innate immunity interactions
Curated in InnateDB. Organism: Homo sapiens.

APP interacts with ACAD10 (physical association). protein array, PMID 21832049